Ganirelix (INN)
KEGG drug D08010
Also called: Orgalutran (TN)

[Properties]
- Formula: C80H113ClN18O13
- Exact mass: 1568.8423
- Mol weight: 1570.32

[Efficacy]
- Gonadotropin-releasing hormone receptor antagonist

[Targets]
- GNRHR

[Pathways of the targets]
- Neuroactive ligand-receptor interaction (hsa04080)
- GnRH signaling pathway (hsa04912)

[Classification]
- Anatomical Therapeutic Chemical (ATC) classification > H SYSTEMIC HORMONAL PREPARATIONS, EXCL. SEX HORMONES AND INSULINS > H01 PITUITARY AND HYPOTHALAMIC HORMONES AND ANALOGUES > H01C HYPOTHALAMIC HORMONES > H01CC Anti-gonadotropin-releasing hormones > H01CC01 Ganirelix
- Target-based classification of drugs > G Protein-coupled receptors > Rhodopsin family > Gonadotropin-releasing hormone > GNRHR
- New drug approvals in Europe [br08329.html] > European public assessment reports (EPAR) authorised medicine

[Comment]
- pituitary hormone-release inhibiting peptide
- ATC code: H01CC01
- Chemical structure group: DG00504
- Product (DG00504): D04302<JP/US>

[Cross-references]
- CAS: 124904-93-4
- PubChem: 96024703
- LigandBox: D08010
- J-GLOBAL: J419.572H
